ModelSEED biochemistry: compounds

Dioscorine (cpd07031): formula C13H20NO2, charge 1, mass 221.0; SMILES CC1=CC(=O)O[C@@]2(C1)C[C@H]1CC[C@@H]2C[NH+]1C; InChIKey YBQKKTNDAXVYGX-WZRBSPASSA-O; KEGG C10142
DMDP (cpd07032): formula C6H13NO4, charge 0, mass 163.0; SMILES OC[C@H]1N[C@H](CO)[C@@H](O)[C@@H]1O; InChIKey PFYHYHZGDNWFIF-KVTDHHQDSA-N; synonyms 2,5-Dihydroxymethyl-3,4-dihydroxypyrrolidine; KEGG C10143
Fagomine (cpd07033): formula C6H14NO3, charge 1, mass 147.0; SMILES OC[C@H]1[NH2+]CC[C@@H](O)[C@@H]1O; InChIKey YZNNBIPIQWYLDM-HSUXUTPPSA-O; KEGG C10144
Funebrine (cpd07034): formula C18H24N2O5, charge 0, mass 348.0; SMILES C[C@H]1[C@H](/N=C/c2ccc(CO)n2C2C(=O)O[C@H](C)[C@H]2C)C(=O)O[C@@H]1C; InChIKey RYQKWJPWKLPCHJ-NWZRZUMISA-N; KEGG C10145
Gerrardine (cpd07036): formula C11H20NO2S4, charge 1, mass 325.0; SMILES C[NH+]1[C@@H]([C@@H]2SSC[C@@H]2O)CC[C@@H]1[C@@H]1SSC[C@@H]1O; InChIKey BEZBZIDWLUURMB-VCACHIOZSA-O; KEGG C10147
Girgensonine (cpd07037): formula C13H16N2O, charge 0, mass 216.0; SMILES N#CC(c1ccc(O)cc1)N1CCCCC1; InChIKey HNFAREZIVBKEJQ-UHFFFAOYSA-N; KEGG C10148
Guvacine (cpd07038): formula C6H9NO2, charge 0, mass 126.0; SMILES O=C([O-])C1=CCC[NH2+]C1; InChIKey QTDZOWFRBNTPQR-UHFFFAOYSA-N; KEGG C10149
Harzianopyridone (cpd07039): formula C14H17NO5, charge -2, mass 280.0; SMILES C/C=C/C[C@@H](C)C(=O)c1c([O-])[n-]c(OC)c(OC)c1=O; InChIKey BEVBGNQMQGCTRF-HQZHTGGTSA-L; KEGG C10150
3-Hydroxystachydrine (cpd07040): formula C7H13NO3, charge 0, mass 159.0; SMILES C[N+]1(C)CCC(O)[C@H]1C(=O)[O-]; InChIKey DJMIFDZBCUUQJN-GDVGLLTNSA-N; KEGG C10151
(-)-Hygroline (cpd07041): formula C8H18NO, charge 1, mass 143.0; SMILES C[C@@H](O)C[C@H]1CCC[NH+]1C; InChIKey CWMYODFAUAJKIV-HTQZYQBOSA-O; KEGG C10152
Isolobinine (cpd07042): formula C18H26NO2, charge 1, mass 287.0; SMILES CCC(O)C[C@H]1C=CC[C@@H](CC(=O)c2ccccc2)[NH+]1C; InChIKey SEUNPTJHBYYPOX-GARXDOFDSA-O; KEGG C10153
Juliflorine (cpd07043): formula C40H78N3O2, charge 3, mass 629.0; SMILES C[C@@H]1[NH2+][C@H](CCCCCCCCCCC2=CC(CCCCCCCCCC[C@@H]3CC[C@H](O)[C@H](C)[NH2+]3)C3CCC[NH+]3C2)CC[C@@H]1O; InChIKey JOTBJXJGDRSICD-TWELVPRFSA-Q; KEGG C10154
Lentiginosine (cpd07044): formula C8H16NO2, charge 1, mass 157.0; SMILES O[C@@H]1[C@@H](O)C[NH+]2CCCC[C@@H]12; InChIKey SQECYPINZNWUTE-FXQIFTODSA-O; KEGG C10155
Lobelanidine (cpd07045): formula C22H30NO2, charge 1, mass 339.0; SMILES C[NH+]1[C@@H](C[C@@H](O)c2ccccc2)CCC[C@H]1C[C@H](O)c1ccccc1; InChIKey OWGJQNXIWMMDTH-COPRSSIGSA-O; KEGG C10156
Mearsine (cpd07047): formula C9H13NO, charge 0, mass 151.0; SMILES CC1=NC2CC(=O)C1C(C)C2; InChIKey XWZBTIGBVQYTRB-UHFFFAOYSA-N; KEGG C10158
(+)-N-Methylconiine (cpd07048): formula C9H20N, charge 1, mass 141.0; SMILES CCC[C@@H]1CCCC[NH+]1C; InChIKey CUBHREGSQFAWDJ-SECBINFHSA-O; synonyms (2S)-1-methyl-2-propylpiperidine; Methylconiine; methylconiine; piperidine, 1-methyl-2-propyl-, (S)-; KEGG C10159; MetaCyc CPD-9426; reaction: S-Adenosyl-L-methionine + Coniine <=> S-Adenosyl-homocysteine + H+ + (+)-N-Methylconiine (rxn25281)
Myosmine (cpd07049): formula C9H10N2, charge 0, mass 146.0; SMILES c1cncc(C2=NCCC2)c1; InChIKey DPNGWXJMIILTBS-UHFFFAOYSA-N; KEGG C10160
Nicotyrine (cpd07050): formula C10H10N2, charge 0, mass 158.0; SMILES Cn1cccc1-c1cccnc1; InChIKey RYFOJXFXERAMLS-UHFFFAOYSA-N; synonyms beta-Nicotyrine; KEGG C10161
Nigrifactin (cpd07051): formula C12H17N, charge 0, mass 176.0; SMILES C/C=C/C=C/C=C/C1=NCCCC1; InChIKey DHQABWCNLXWKMG-ILWUCBPQSA-N; KEGG C10162
Nitramine (cpd07052): formula C10H20NO, charge 1, mass 169.0; SMILES O[C@@H]1CCCC[C@@]12CCC[NH2+]C2; InChIKey POCJOGNVFHPZNS-ZJUUUORDSA-O; KEGG C10163
Pinidine (cpd07054): formula C9H18N, charge 1, mass 139.0; SMILES C/C=C/[C@H]1CCC[C@@H](C)[NH2+]1; InChIKey CXQRNYIKPJXYLU-ZHBVTVBMSA-O; synonyms (-)-Pinidine; Piperidine, 2-methyl-6-(1-propenyl)-, (2R-(2alpha,6alpha(E)))-; KEGG C10165
Piplartine (cpd07055): formula C17H19NO5, charge 0, mass 317.0; SMILES COc1cc(/C=C/C(=O)N2CCC=CC2=O)cc(OC)c1OC; InChIKey VABYUUZNAVQNPG-BQYQJAHWSA-N; synonyms Piperlongumine; KEGG C10166
(+)-Prosopinine (cpd07056): formula C18H36NO3, charge 1, mass 313.0; SMILES CCC(=O)CCCCCCCCC[C@@H]1CC[C@H](O)[C@@H](CO)[NH2+]1; InChIKey KYBOBXNXZQTAKA-NXHRZFHOSA-O; KEGG C10167
Pseudoconhydrine (cpd07057): formula C8H18NO, charge 1, mass 143.0; SMILES CCC[C@H]1CC[C@H](O)C[NH2+]1; InChIKey BQSAUYXITCMAKS-YUMQZZPRSA-O; KEGG C10168
Ruspolinone (cpd07058): formula C14H20NO3, charge 1, mass 249.0; SMILES COc1ccc(C(=O)CC2CCC[NH2+]2)cc1OC; InChIKey TYXKSMFICLVQCO-UHFFFAOYSA-O; KEGG C10169
(-)-Santiaguine (cpd07059): formula C38H50N4O2, charge 2, mass 592.0; SMILES O=C([C@H]1[C@H](c2ccccc2)[C@H](C(=O)N2C=C([C@H]3CCCC[NH2+]3)CCC2)[C@H]1c1ccccc1)N1C=C([C@H]2CCCC[NH2+]2)CCC1; InChIKey OHNNTQXKHRISJP-HLPCWDLKSA-P; synonyms Santiaguine; KEGG C10170
(-)-Sedamine (cpd07060): formula C14H22NO, charge 1, mass 219.0; SMILES C[NH+]1CCCC[C@H]1C[C@H](O)c1ccccc1; InChIKey GOWRYACIDZSIHI-KBPBESRZSA-O; KEGG C10171; reaction: (-)-Sedamine => (E)-Cinnamate + Piperideine (rxn12072)
Swainsonine (cpd07062): formula C8H16NO3, charge 1, mass 173.0; SMILES O[C@H]1[C@H]2[C@H](O)CCC[NH+]2C[C@H]1O; InChIKey FXUAIOOAOAVCGD-WCTZXXKLSA-O; synonyms (1S,2R,8R,8aR)-octahydroindolizine-1,2,8-triol; KEGG C10173; MetaCyc CPD-20277; reaction: 1-Indolizidinone => Swainsonine (rxn12066)
Trichostachine (cpd07063): formula C16H17NO3, charge 0, mass 271.0; SMILES O=C(/C=C/C=C/c1ccc2c(c1)OCO2)N1CCCC1; InChIKey GQIJYUMTOUBHSH-IJIVKGSJSA-N; synonyms Piperyline; KEGG C10174
Quercetin 3-(2G-xylosylrutinoside) (cpd07064): formula C32H37O20, charge -1, mass 742.0; SMILES C[C@@H]1O[C@@H](OC[C@H]2O[C@@H](Oc3c(-c4ccc(O)c(O)c4)oc4cc([O-])cc(O)c4c3=O)[C@H](O[C@@H]3OC[C@@H](O)[C@H](O)[C@H]3O)[C@@H](O)[C@@H]2O)[C@H](O)[C@H](O)[C@H]1O; InChIKey RLTNQOUWXZXZCS-VMMUDTPISA-M; synonyms quercetin 3-O-{beta-L-rhamnosyl-(1->6)]-beta-D-glucoside}; KEGG C10175; MetaCyc CPD-5781; reaction: UDP-xylose + Rutin <=> UDP + H+ + Quercetin 3-(2G-xylosylrutinoside) (rxn04626)
Robinetin (cpd07066): formula C15H9O7, charge -1, mass 301.0; SMILES O=c1c(O)c(-c2cc(O)c(O)c(O)c2)oc2cc([O-])ccc12; InChIKey SOEDEYVDCDYMMH-UHFFFAOYSA-M; synonyms 5-Deoxymyricetin; KEGG C10177
Robinin (cpd07067): formula C33H40O19, charge 0, mass 740.0; SMILES C[C@@H]1O[C@@H](OC[C@H]2O[C@@H](Oc3c(-c4ccc(O)cc4)oc4cc(O[C@@H]5O[C@@H](C)[C@H](O)[C@@H](O)[C@H]5O)cc(O)c4c3=O)[C@H](O)[C@@H](O)[C@H]2O)[C@H](O)[C@H](O)[C@H]1O; InChIKey PEFASEPMJYRQBW-HKWQTAEVSA-N; KEGG C10178
Robustaflavone (cpd07068): formula C30H15O10, charge -3, mass 537.0; SMILES O=c1cc(-c2ccc(O)c(-c3c([O-])cc4oc(-c5ccc(O)cc5)cc(=O)c4c3[O-])c2)oc2cc([O-])cc(O)c12; InChIKey BORWSEZUWHQTOK-UHFFFAOYSA-K; synonyms 3',6''-Biapigenin; KEGG C10179
Santin (cpd07069): formula C18H15O7, charge -1, mass 344.0; SMILES COc1ccc(-c2oc3cc([O-])c(OC)c(O)c3c(=O)c2OC)cc1; InChIKey DWZAJFZEYZIHPO-UHFFFAOYSA-M; KEGG C10180
Schaftoside (cpd07070): formula C26H26O14, charge -2, mass 563.0; SMILES O=c1cc(-c2ccc(O)cc2)oc2c([C@@H]3OC[C@H](O)[C@H](O)[C@H]3O)c([O-])c([C@@H]3O[C@H](CO)[C@@H](O)[C@H](O)[C@H]3O)c([O-])c12; InChIKey MMDUKUSNQNWVET-VYUBKLCTSA-L; KEGG C10181
Sciadopitysin (cpd07071): formula C33H22O10, charge -2, mass 579.0; SMILES COc1ccc(-c2cc(=O)c3c(O)cc([O-])c(-c4cc(-c5cc(=O)c6c([O-])cc(OC)cc6o5)ccc4OC)c3o2)cc1; InChIKey YCXRBCHEOFVYEN-UHFFFAOYSA-L; KEGG C10182
Scullcapflavone II (cpd07072): formula C19H18O8, charge 0, mass 374.0; SMILES COc1cccc(O)c1-c1cc(=O)c2c(O)c(OC)c(OC)c(OC)c2o1; InChIKey GMQFOKBGMKVUQZ-UHFFFAOYSA-N; KEGG C10183
Scutellarein (cpd07073): formula C15H9O6, charge -1, mass 285.0; SMILES O=c1cc(-c2ccc(O)cc2)oc2cc([O-])c(O)c(O)c12; InChIKey JVXZRQGOGOXCEC-UHFFFAOYSA-M; synonyms 4',5,6,7-tetrahydroxyflavone; 5,6,7-trihydroxy-2-(4-hydroxyphenyl)chromen-4-one; 5,6-dihydroxy-2-(4-hydroxyphenyl)-4-oxo-4H-chromen-7-olate; 6-Hydroxyapigenin; Isocarthamidin; KEGG C10184; MetaCyc CPD-12726; ChEBI 78328; reaction: UDPglucuronate + Scutellarein <=> UDP + H+ + 5,6-dihydroxy-2-(4-hydroxyphenyl)-4-oxo-4H-chromen-7-yl beta-D-glucopyranosiduronate (rxn48523)
Sexangularetin (cpd07074): formula C16H11O7, charge -1, mass 315.0; SMILES COc1c(O)cc(O)c2c(=O)c([O-])c(-c3ccc(O)cc3)oc12; InChIKey AZFYHRHUTXBGJS-UHFFFAOYSA-M; synonyms 3,5,7-Trihydroxy-2-(4-hydroxyphenyl)-8-methoxy-4H-1-benzopyran-4-one; 8-methoxykaempferol; Herbacetin 8-methyl ether; KEGG C10185; MetaCyc CPD-16764; reaction: S-Adenosyl-L-methionine + 8-Hydroxykaempferol <=> S-Adenosyl-homocysteine + H+ + Sexangularetin (rxn48209)
Sinensetin (cpd07075): formula C20H20O7, charge 0, mass 372.0; SMILES COc1ccc(-c2cc(=O)c3c(OC)c(OC)c(OC)cc3o2)cc1OC; InChIKey LKMNXYDUQXAUCZ-UHFFFAOYSA-N; synonyms 5,6,7,3',4'-Pentamethoxyflavone; KEGG C10186
Swertiajaponin (cpd07076): formula C22H21O11, charge -1, mass 462.0; SMILES COc1cc2oc(-c3ccc(O)c(O)c3)cc(=O)c2c([O-])c1[C@@H]1O[C@H](CO)[C@@H](O)[C@H](O)[C@H]1O; InChIKey DLVLXOYLQKCAME-DGHBBABESA-M; KEGG C10187
Tamarixetin (cpd07077): formula C16H11O7, charge -1, mass 315.0; SMILES COc1ccc(-c2oc3cc([O-])cc(O)c3c(=O)c2O)cc1O; InChIKey FPLMIPQZHHQWHN-UHFFFAOYSA-M; synonyms 3,5,7-trihydroxy-2-(3-hydroxy-4-methoxyphenyl)-4-benzopyrone; 4'-methoxy-3,3',5,7-tetrahydroxyflavone; 4'-methoxyquercetin; Quercetin 4'-methyl ether; quercetin 4'-methyl ether; KEGG C10188; MetaCyc CPD-20494; reaction: O2 + Tamarixetin + Reduced flavin <=> H2O + Formaldehyde + Quercetin + Flavin (rxn43359)
Tambulin (cpd07078): formula C18H15O7, charge -1, mass 343.0; SMILES COc1ccc(-c2oc3c(OC)c(OC)cc(O)c3c(=O)c2[O-])cc1; InChIKey KAPZSMYEZDLAFB-UHFFFAOYSA-M; synonyms Herbacetin 7,8,4'-trimethyl ether; KEGG C10189
Tangeretin (cpd07079): formula C20H20O7, charge 0, mass 372.0; SMILES COc1ccc(-c2cc(=O)c3c(OC)c(OC)c(OC)c(OC)c3o2)cc1; InChIKey ULSUXBXHSYSGDT-UHFFFAOYSA-N; synonyms 4',5,6,7,8-pentamethoxyflavone; 5,6,7,8,4'-Pentamethoxyflavone; 5,6,7,8,4'-pentamethoxyflavone; 5,6,7,8-tetramethoxy-2-(4-methoxyphenyl)-4H-1-benzopyran-4-one; KEGG C10190; MetaCyc CPD-20495
Thymonin (cpd07080): formula C18H15O8, charge -1, mass 360.0; SMILES COc1cc(-c2cc(=O)c3c([O-])c(O)c(OC)c(OC)c3o2)ccc1O; InChIKey BAIRXMVFPKLWSE-UHFFFAOYSA-M; KEGG C10191
Velloquercetin (cpd07083): formula C20H15O7, charge -1, mass 367.0; SMILES C=C(C)C1Cc2c(cc3oc(-c4ccc(O)c(O)c4)c(O)c(=O)c3c2[O-])O1; InChIKey YFDRNZOCVRPNBL-UHFFFAOYSA-M; KEGG C10194
Vicenin-2 (cpd07084): formula C27H28O15, charge -2, mass 593.0; SMILES O=c1cc(-c2ccc(O)cc2)oc2c([C@@H]3O[C@H](CO)[C@@H](O)[C@H](O)[C@H]3O)c([O-])c([C@@H]3O[C@H](CO)[C@@H](O)[C@H](O)[C@H]3O)c([O-])c12; InChIKey FIAAVMJLAGNUKW-VQVVXJKKSA-L; synonyms 5,7,4'-Trihydroxyflavone-6,8-di-C-glucoside; 5,7,4'-trihydroxyflavone-6,8-di-C-glucoside; 6,8-di-C-glucosyl-4',5,7-trihydroxyflavone; 6,8-di-C-glucosyl-apigenin; Apigenin-6,8-di-C-glycoside; isovitexin 8-C-beta-glucoside; KEGG C10195; MetaCyc CPD-20014; reaction: 3,5-di-C-glucosyl-2,4,4',6-tetrahydroxydibenzoylmethane <=> H2O + H+ + Vicenin-2 (rxn47101)
Violanthin (cpd07085): formula C27H29O14, charge -1, mass 577.0; SMILES C[C@@H]1O[C@@H](c2c([O-])c([C@@H]3O[C@H](CO)[C@@H](O)[C@H](O)[C@H]3O)c(O)c3c(=O)cc(-c4ccc(O)cc4)oc23)[C@H](O)[C@H](O)[C@H]1O; InChIKey MVOUGOXRXQDXDC-RSPRXDBDSA-M; KEGG C10196
(-)-Acanthocarpan (cpd07087): formula C17H12O7, charge 0, mass 328.0; SMILES O[C@@]12COc3c(ccc4c3OCO4)[C@@H]1Oc1cc3c(cc12)OCO3; InChIKey OOCFJEXFOZXGCV-DLBZAZTESA-N; KEGG C10198
Betavulgarin (cpd07090): formula C17H12O6, charge 0, mass 312.0; SMILES COc1c2c(cc3occ(-c4ccccc4O)c(=O)c13)OCO2; InChIKey NDVRQFZUJRMKKP-UHFFFAOYSA-N; KEGG C10201
Bowdichione (cpd07091): formula C16H9O6, charge -1, mass 298.0; SMILES COC1=CC(=O)C(c2coc3cc([O-])ccc3c2=O)=CC1=O; InChIKey GCAIEHBYLQNGAF-UHFFFAOYSA-M; KEGG C10202
Cajanin (cpd07092): formula C16H12O6, charge 0, mass 300.0; SMILES COc1cc(O)c2c(=O)c(-c3ccc(O)cc3O)coc2c1; InChIKey ALFNTRJPGFNJQV-UHFFFAOYSA-N; KEGG C10203
Cajanol (cpd07093): formula C17H16O6, charge 0, mass 316.0; SMILES COc1cc(O)c2c(c1)OCC(c1ccc(O)cc1OC)C2=O; InChIKey RYYWWFXWFMYKJM-UHFFFAOYSA-N; KEGG C10204